Organism: Pseudomonas paraeruginosa PA7
EC: 2.5.1.7

Function:
Cell wall formation. Adds enolpyruvyl to UDP-N-acetylglucosamine.

Reactions catalysed:
Uridine diphosphate-N-acetylglucosamine + Phosphoenolpyruvic acid => Phosphate + UDP-N-acetyl-α-D-glucosamine-enolpyruvate

Enzyme or complex: UDP-N-acetylglucosamine enolpyruvoyl transferase (UDP-N-acetylglucosamine 1-carboxyvinyltransferase, murA, UniProt A6VBC3)